PLEKHA2 (Homo sapiens): relations recorded in NCI Pathway Interaction Database
The pairs below are inferred automatically from reactions and complexes. Any citations are for those, not for the pair itself.

PLEKHA2 has its state changed by INPPL1 [PMID 7556092, 8643691, 8723348, 8769125, 9111325, 9660833 and 21 more].